A biochemical reaction

Equation
S-Adenosyl-L-methionine + 3-[(1-Carboxyvinyl)oxy]benzoate + H2O <=> 6-Amino-6-deoxyfutalosine + L-Methionine + HCO3-

Compounds
H2O (C00001, H2O)
S-Adenosyl-L-methionine (C00019, C15H22N6O5S)
L-Methionine (C00073, C5H11NO2S)
HCO3- (C00288, HCO3)
3-[(1-Carboxyvinyl)oxy]benzoate (C20772, C10H8O5)
6-Amino-6-deoxyfutalosine (C20773, C19H19N5O6)

Substrate-product pairs
S-Adenosyl-L-methionine / L-Methionine (RC00021)
3-[(1-Carboxyvinyl)oxy]benzoate / 6-Amino-6-deoxyfutalosine (RC03234)

Pathways
Ubiquinone and other terpenoid-quinone biosynthesis (map00130)
Metabolic pathways (map01100)
Biosynthesis of secondary metabolites (map01110)
Biosynthesis of cofactors (map01240)

Modules
Menaquinone biosynthesis, futalosine pathway (M00930)
Menaquinone biosynthesis, modified futalosine pathway (M00931)

This reaction is S-adenosyl-L-methionine:3-[(1-carboxyvinyl)-oxy]benzoate adenosyltransferase (bicarbonate-hydrolysing, 6-amino-6-deoxyfutalosine-forming).
KEGG reaction R10667

Enzymes
aminodeoxyfutalosine synthase (EC 2.5.1.120)

Orthologs
aminodeoxyfutalosine synthase (mqnE, K18285)

Cross-references
RHEA: 33078
